RHEA:80867: (2E,6E,10E)-geranylgeranyl-triacetate lactone + AH2 + O2 = (S)-(2E,6E,10E)-epoxygeranylgeranyl-triacetate lactone + A + H2O

Participants:
- (2E,6E,10E)-geranylgeranyl-triacetate lactone [2-trans,6-trans,10-trans-geranylgeranyl-triacetate lactone]: CHEBI:231737; formula C26H38O3, charge 0; SMILES CC(C)=CCC/C(C)=C/CC/C(C)=C/CC/C(C)=C/Cc1c(O)cc(C)oc1=O
- AH2 [hydrogen donor]: CHEBI:17499; formula H2R, charge 0; SMILES [H]*[H]
- O2 [dioxygen]: CHEBI:15379; formula O2, charge 0; SMILES O=O
- (S)-(2E,6E,10E)-epoxygeranylgeranyl-triacetate lactone [(S)-2-trans,6-trans,10-trans-epoxygeranylgeranyl-triacetate lactone]: CHEBI:231738; formula C26H38O4, charge 0; SMILES C/C(=C\CC/C(C)=C/Cc1c(O)cc(C)oc1=O)CC/C=C(\C)CC[C@@H]1OC1(C)C
- A [hydrogen acceptor]: CHEBI:13193; formula R, charge 0; SMILES *
- H2O [water]: CHEBI:15377; formula H2O, charge 0; SMILES O
Reaction SMILES (left to right): CC(C)=CCC/C(C)=C/CC/C(C)=C/CC/C(C)=C/CC1=C(O)C=C(C)OC1=O.[H]*[H].O=O>>CC1=CC(O)=C(C/C=C(\C)CC/C=C(\C)CC/C=C(\C)CC[C@@H]2OC2(C)C)C(=O)O1.*.[H]O[H]
Status: approved, chemically balanced.

Enzymes curated in Swiss-Prot (1 proteins, 1 organisms):
- Aspergillus fumigatus (strain ATCC MYA-4609 / CBS 101355 / FGSC A1100 / Af293) (Neosartorya fumigata): spyC, FAD-dependent monooxygenase spyC (A4DA41; physiological direction left-to-right; experimental; PMID:37860661)

Literature: PMID:37860661
